L-tryptophan biosynthesis in Saccharolobus islandicus (strain M.14.25 / Kamchatka #1) (Sulfolobus islandicus)

Class: Amino-acid biosynthesis

Sub-pathway: L-tryptophan from chorismate
Step 2 of 5: Anthranilate phosphoribosyltransferase, gene trpD (M1425_1330), UniProt C3MV89, EC 2.4.2.18
  N-(5-phospho-beta-D-ribosyl)anthranilate + diphosphate = 5-phospho-alpha-D-ribose 1-diphosphate + anthranilate [RHEA:11768]
  Cofactors: Mg(2+)
  Function: Catalyzes the transfer of the phosphoribosyl group of 5-phosphorylribose-1-pyrophosphate (PRPP) to anthranilate to yield N-(5'-phosphoribosyl)-anthranilate (PRA).
  Evidence for the pathway: by sequence model
